RPS24B (SGD:S000001331)
Organism: Saccharomyces cerevisiae S288C
Type: Gene Ontology causal activity model

Annotated activities:
- RPS24B acts in cytoplasmic translation [PMID 9559554]
- RPS24B acts in maturation of SSU-rRNA from tricistronic rRNA transcript (SSU-rRNA, 5.8S rRNA, LSU-rRNA) [PMID 16246728]
- RPS24B has structural constituent of ribosome [PMID 9559554]
Other statements:
- RPS24B (part of cytosolic small ribosomal subunit) [PMID 9559554]